Organism: Escherichia coli O81 (strain ED1a)

Sub-pathway: phosphatidate from CDP-diacylglycerol
Step 1 of 1: CDP-diacylglycerol pyrophosphatase, gene cdh (ECED1_4620), UniProt B7N2Q9, EC 3.6.1.26
  a CDP-1,2-diacyl-sn-glycerol + H2O = a 1,2-diacyl-sn-glycero-3-phosphate + CMP + 2 H(+) [RHEA:15221]
  Location: Cell inner membrane; Single-pass membrane protein
  Evidence for the pathway: by sequence model

Pathway: CDP-diacylglycerol degradation (phospholipid metabolism) in Escherichia coli O81 (strain ED1a).
